Kamigedokuto
KEGG drug D09058

[Properties]
  Component: Coptis rhizome, Scutellaria root, Phellodendron bark, Gardenia fruit, Bupleurum root, Artemisia capillaris flower, Japanese gentian, Akebia stem, Talcum crystallinum, Cimicifuga rhizome, Glycyrrhiza, Rush, Rhubarb

[Efficacy]
  Diuretic

[Classification]
  Risk category of Japanese OTC drugs > Second-class OTC drugs > TCM formulas > Kamigedokuto
  Traditional Chinese Medicine in Japan > Formulas > Formulas for clearing heat > Formulas for clearing heat
  Traditional Chinese Medicine in Japan > Formulas > Other formulas > Formulas for hemorrhoid treatment

[Cross-references]
  PubChem: 96025739
